Lipopolysaccharide biosynthesis in Rickettsia akari (strain Hartford)

Class: Bacterial outer membrane biogenesis

Member: 2-dehydro-3-deoxyphosphooctonate aldolase, gene kdsA (A1C_00485), UniProt A8GM05, EC 2.5.1.55
  D-arabinose 5-phosphate + phosphoenolpyruvate + H2O = 3-deoxy-alpha-D-manno-2-octulosonate-8-phosphate + phosphate [RHEA:14053]
  Location: Cytoplasm
  Evidence for the pathway: by sequence model
Member: 3-deoxy-manno-octulosonate cytidylyltransferase, gene kdsB (A1C_02855), UniProt A8GN86, EC 2.7.7.38
  3-deoxy-alpha-D-manno-oct-2-ulosonate + CTP = CMP-3-deoxy-beta-D-manno-octulosonate + diphosphate [RHEA:23448]
  Location: Cytoplasm
  Evidence for the pathway: by sequence model
